Relations of Homo sapiens FRAT1 in PhosphoSitePlus, through Pathway Commons

FRAT1 has its phosphorylation controlled by GSK3B [PMID 16982607]; PRKACA [PMID 16982607]; PRKCA [PMID 16982607].